EC 1.11.2.2: myeloperoxidase (BRENDA) (part 4 of 4)

Thai, T.; Zhong, F.; Dang, L.; Chan, E.; Ku, J.; Malle, E.; Geczy, C.L.; Keaney, J.F.; Thomas, S.R. Endothelial-transcytosed myeloperoxidase activates endothelial nitric oxide synthase via a phospholipase C-dependent calcium signaling pathway (2021), Free Radic. Biol. Med., 166, 255-264 .
Organisms: Homo sapiens
Protein: MPO (P05164)
Natural substrates and products: Cl- + H2O2 + H+ -> HClO + H2O
Cofactors: heme
Function: physiological function (stimulation of endothelial-transcytosed enzyme activates endothelial nitric oxide synthase (eNOS) by promoting phospholipase C-dependent calcium signaling and altered eNOS phosphorylation at Ser-1179 and Thr-497. This may constitute a compensatory signaling response of endothelial cells aimed at maintaining eNOS activity and nitric oxide production in the face of enzyme-catalyzed oxidative stress)
Source tissue: neutrophil
Names used: MPO

Reiding, K.; Franc, V.; Huitema, M.; Brouwer, E.; Heeringa, P.; Heck, A. Neutrophil myeloperoxidase harbors distinct site-specific peculiarities in its glycosylation (2019), J. Biol. Chem., 294, 20233-20245 .
Organisms: Homo sapiens
Protein: MPO (P05164)
Natural substrates and products: Cl- + H2O2 + H+ -> HClO + H2O
Cofactors: heme
Localisation: azurophil granule; extracellular
Source tissue: neutrophil
Post-translational modification: glycoprotein (the mature enzyme contains 10 N-glycosylation sites)
Subunits: homodimer (2 * 70000, SDS-PAGE)
Purification: concanavalin A-Sepharose column chromatography and Sephadex G100 gel filtration
Names used: MPO

Aggarwal, G.; May-Zhang, L.S.; Yermalitsky, V.; Dikalov, S.; Voynov, M.A.; Amarnath, V.; Kon, V.; Linton, M.F.; Vickers, K.C.; Davies, S.S. Myeloperoxidase-induced modification of HDL by isolevuglandins inhibits paraoxonase-1 activity (2021), J. Biol. Chem., 297, 101019 .
Organisms: Homo sapiens
Protein: MPO (P05164)
Natural substrates and products: Cl- + H2O2 + H+ -> HClO + H2O
Cofactors: heme
Function: physiological function (association of the enzyme with high-density lipoprotein leads to lower paraoxonase 1 (PON1) activity in part via isolevuglandin-mediated modification of PON1, so that isolevuglandin modification of PON1 can contribute to increased risk for atherosclerosis)
Source tissue: neutrophil
Names used: MPO

Zhao, X.; Lin, S.; Li, H.; Si, S.; Wang, Z. Myeloperoxidase controls bone turnover by suppressing osteoclast differentiation through modulating reactive oxygen species level (2021), J. Bone Miner. Res., 36, 591-603 .
Organisms: Mus musculus
Protein: Mpo (P11247)
Natural substrates and products: Cl- + H2O2 + H+ -> HClO + H2O
Cofactors: heme
Function: malfunction (genetic ablation of the enzyme results in osteoporotic phenotypes and potentiated bone-resorptive capacity in mice. Mechanistically, accumulation of intracellular H2O2 and reactive oxygen species are observed in enzyme deficiency. The increased reactive oxygen species caused by enzyme deficiency contributes to osteoclastogenesis); physiological function (the enzyme has a protective role in bone turnover by limiting osteoclastogenesis and bone resorption physiologically through modulating intracellular H2O2 level. Enzyme overexpression suppressed reactive oxygen species production in mouse osteoclast precursors)
Subunits: homodimer (2 * 83000, SDS-PAGE)
Names used: MPO

Shamova, E.; Gorudko, I.; Grigorieva, D.; Sokolov, A.; Kokhan, A.; Melnikova, G.; Yafremau, N.; Gusev, S.; Sveshnikova, A.; Vasilyev, V.; Cherenkevich, S.; Panasenko, O. The effect of myeloperoxidase isoforms on biophysical properties of red blood cells (2020), Mol. Cell. Biochem., 464, 119-130 .
Organisms: Homo sapiens
Protein: MPO (P05164)
Natural substrates and products: Cl- + H2O2 + H+ -> HClO + H2O
Cofactors: heme
Inhibitors (-): 4-aminobenzoic acid hydrazide
Function: physiological function (the monomeric as well as the dimeric enzyme form bind to the glycophorins A/B and band 3 protein on red blood cell's plasma membrane, that lead to reduced cell resistance to osmotic and acidic hemolysis, reduction in cell elasticity, significant changes in cell volume, morphology, and the conductance of red blood cell plasma membrane ion channels. Furthermore, both dimeric and monomeric enzyme forms lead to phosphatidylserine exposure on the outer leaflet of red blood cell membrane)
Source tissue: HL-60 cell
Subunits: homodimer
Purification: heparin-Sepharose column chromatography, hydrophobic column chromatography, phenyl-Sepharose column chromatography, and Sephacryl S-200 gel filtration
Names used: MPO

Rivera-Antonio, A.; Rosales-Hernandez, M.C.; Balbuena-Rebolledo, I.; Santiago-Quintana, J.M.; Mendieta-Wejebe, J.E.; Correa-Basurto, J.; Garcia-Vazquez, J.B.; Garcia-Baez, E.V.; Padilla-Martinez, I.I. Myeloperoxidase inhibitory and antioxidant activities of (E)-2-hydroxy-alpha-aminocinnamic acids obtained through microwave-assisted synthesis (2021), Pharmaceuticals, 14, 513 .
Organisms: Homo sapiens
Protein: MPO (P05164)
Natural substrates and products: Cl- + H2O2 + H+ -> HClO + H2O
Substrates and products: ortho-dianisidine + H2O2 + H+ -> oxidized ortho-dianisidine + H2O
Cofactors: heme
Inhibitors (-): (E)-(2,4-dihydroxy)-alpha-aminocinnamic acid; (E)-(2,5-dihydroxy)-alpha-aminocinnamic acid; (E)-(2-hydroxy)-alpha-aminocinnamic acid; (E)-(2-hydroxy-5-methoxy)-alpha-aminocinnamic acid; (E)-(2-hydroxy-5-nitro)-alpha-aminocinnamic acid; (E)-(3-ethoxy-2-hydroxy)-alpha-aminocinnamic acid; (E)-(5-amino-2-hydroxy)-alpha-aminocinnamic acid; (E)-(5-bromo-2-hydroxy)-alpha-aminocinnamic acid; (E)-(5-chloro-2-hydroxy)-alpha-aminocinnamic acid; (E)-2-hydroxycinnamic acid; (E)-dehydro-phenylalanine; (Z)-2-hydroxycinnamic acid; (Z)-dehydro-phenylalanine; 4-aminobenzoic acid hydrazide (irreversible inhibitor); 5-aminosalicylic acid; benzoic acid hydrazide (irreversible inhibitor); dapsone; indomethacin; not inhibited by (E)-(5-fluoro-2-hydroxy)-alpha-aminocinnamic acid
Source tissue: neutrophil
Names used: MPO

Davies, M.J. Myeloperoxidase Mechanisms, reactions and inhibition as a therapeutic strategy in inflammatory diseases (2021), Pharmacol. Ther., 218, 107685 .
Organisms: Homo sapiens
Protein: MPO (P05164)
Natural substrates and products: Cl- + H2O2 + H+ -> HClO + H2O
Cofactors: heme
Inhibitors (-): 2-(6-(2,5-dimethoxyphenyl)-4-oxo-2-thioxo-3,4-dihydropyrimidin-1(2H)-yl)acetamide (PF-1355); 2-(6-(5-chloro-2-methoxyphenyl)-4-oxo-2-thioxo-3,4-dihydropyrimidin-1(2H)-yl)acetamide (PF-06282999); 7-(benzyloxy)-3H-[1,2,3]triazolol[4,5-d]pyrimidin-5-amine; ABAH; azide; AZM198; cyanide; ferulic acid; NAc-L-Lys-L-Tyr-L-Cys-NH2; SPIN protein
Function: malfunction (genetic deficiency in enzyme is associated with chronic and persistent infections, particularly by the fungus Candida albicans)
Localisation: azurophil granule (the enzyme is stored predominantly within the lysosomal azurophilic granules of neutrophils); extracellular
Source tissue: neutrophil
Names used: MPO

Beckmann, L.; Voigtlaender, M.; Rolling, C.C.; Schulenkorf, A.; Bokemeyer, C.; Langer, F. Myeloperoxidase has no effect on the low procoagulant activity of silica-free DNA (2021), Thromb. Res., 203, 36-45 .
Organisms: Homo sapiens
Protein: MPO (P05164)
Cofactors: heme
Function: physiological function (the enzyme has no effect on the low procoagulant activity of silica-free DNA)
Source tissue: polymorphonuclear leukocyte
Names used: MPO